# Phosphatidylinositol 4-kinase beta (gene PI4KB, UniProt O02810, BMDBP01186)

Organism: Bos taurus
Type: enzyme
EC: 2.7.1.67
General function: Involved in 1-phosphatidylinositol 4-kinase activity
Specific function: Phosphorylates phosphatidylinositol (PI) in the first committed step in the production of the second messenger inositol-1,4,5,-trisphosphate (PIP). May regulate Golgi disintegration/reorganization during mitosis, possibly via its phosphorylation (By similarity). Involved in Golgi-to-plasma membrane trafficking (By similarity).

## Associated metabolites
ADP